microtubule-associated protein 9
KEGG ortholog K10434
Symbol: MAP9

[Functional classification]
- KEGG Orthology (KO) > Brite Hierarchies > Protein families: signaling and cellular processes > Cytoskeleton proteins
- Cytoskeleton proteins > Eukaryotic cytoskeleton proteins > Microtubules > Tubulin-binding proteins > Microtubule-associated proteins (MAPs)

[Genes in model organisms]
- Homo sapiens (human): MAP9
- Mus musculus (house mouse): Map9
- Rattus norvegicus (rat): Map9
- Danio rerio (zebrafish): map9

[References]
- Saffin JM et al. ASAP, a human microtubule-associated protein required for bipolar spindle assembly and cytokinesis. Proc Natl Acad Sci U S A 102:11302-7 (2005) PMID:16049101
